Pathway: protein lipoylation via exogenous pathway
Organism: Schizosaccharomyces pombe (strain 972 / ATCC 24843) (Fission yeast)

Class: Protein modification

Sub-pathway: protein N(6)-(lipoyl)lysine from lipoate
Step 1 of 2: Putative lipoate-protein ligase A, gene aim22, UniProt O13629, EC 6.3.1.20
  L-lysyl-[lipoyl-carrier protein] + (R)-lipoate + ATP = N(6)-[(R)-lipoyl]-L-lysyl-[lipoyl-carrier protein] + AMP + diphosphate + H(+) [RHEA:49288]
  Location: Cytoplasm
Step 2 of 2: Putative lipoate-protein ligase A, gene aim22, UniProt O13629, EC 6.3.1.20
  L-lysyl-[lipoyl-carrier protein] + (R)-lipoate + ATP = N(6)-[(R)-lipoyl]-L-lysyl-[lipoyl-carrier protein] + AMP + diphosphate + H(+) [RHEA:49288]
  Location: Cytoplasm
  Function: Catalyzes both the ATP-dependent activation of exogenously supplied lipoate to lipoyl-AMP and the transfer of the activated lipoyl onto the lipoyl domains of lipoate-dependent enzymes.
